A KEGG ortholog group

[Pathways]
Cadherin signaling (map04519)
Gap junction (map04540)
Arrhythmogenic right ventricular cardiomyopathy (map05412)

[Diseases]
Oculodentodigital dysplasia (H00449)
Craniometaphyseal dysplasia (H00491)
Atrioventricular septal defect (H00547)
Erythrokeratodermia variabilis (H00710)
Syndactyly (H01095)
Hypoplastic left heart syndrome (H01272)
Palmoplantar keratoderma and congenital alopecia (H02844)

[Functional classification]
KEGG Orthology (KO) > Brite Hierarchies > Protein families: signaling and cellular processes > Transporters
Transporters > Other transporters > Pores ion channels

The ortholog described above: gap junction alpha-1 protein
KEGG ortholog K07372
Symbol: GJA1, CX43

[Genes in model organisms]
Homo sapiens (human): GJA1
Mus musculus (house mouse): Gja1
Rattus norvegicus (rat): Gja1
Danio rerio (zebrafish): gja1b, gja1a

[Cross-references]
GO: 0005243
TC: 1.A.24.1.1 1.A.24.1.11

[References]
Fishman GI et al. Molecular characterization and functional expression of the human cardiac gap junction channel. J Cell Biol 111:589-98 (1990) PMID:1696265
